Pathway: NAD(+) biosynthesis
Organism: Acidobacterium capsulatum (strain ATCC 51196 / DSM 11244 / BCRC 80197 / JCM 7670 / NBRC 15755 / NCIMB 13165 / 161)

Class: Cofactor biosynthesis

Sub-pathway: quinolinate from iminoaspartate
Step 1 of 1: Quinolinate synthase, gene nadA (ACP_3145), UniProt C1F557, EC 2.5.1.72
  iminosuccinate + dihydroxyacetone phosphate => quinolinate + phosphate + 2 H2O + H(+) [RHEA:25888]
  Cofactors: [4Fe-4S] cluster
  Location: Cytoplasm
  Evidence for the pathway: by sequence model
